Reaction: N-acetyl-D-galactosaminoglycan acetylhydrolase
KEGG reaction R04146

Equation:
N-Acetyl-D-galactosaminoglycan + H2O <=> D-Galactosaminoglycan + Acetate

Compounds:
  H2O (C00001, H2O)
  Acetate (C00033, C2H4O2)
  D-Galactosaminoglycan (C03106)
  N-Acetyl-D-galactosaminoglycan (C04018)

Enzymes:
  N-acetylgalactosaminoglycan deacetylase (EC 3.1.1.58)
